chlorofluoroacetic acid
organism not stated, Comparative Toxicogenomics Database, MeSH C120963

Chlorofluoroacetic acid results in decreased activity of protein:
- PDK (PMID 12441371)
